PDE6G (phosphodiesterase 6G, cGMP-specific, rod, gamma)
Signalling relations curated in SPIKE. Organism: Homo sapiens.

- Member of: PDE6 (complex)